NADH-quinone oxidoreductase subunit K
KEGG ortholog K00340
Symbol: nuoK
EC: 7.1.1.2

Reactions catalysed
- Ubiquinone + NADH + H+ + 4 H+ <=> Ubiquinol + NAD+ + 4 H+ (R11945)
- Ubiquinol + Acceptor <=> Ubiquinone + Reduced acceptor (R02166)

Pathways
- Oxidative phosphorylation (map00190)
- Metabolic pathways (map01100)

Modules
- NADH:quinone oxidoreductase, prokaryotes (M00144)

Functional classification
- Enzymes > 7. Translocases > 7.1  Catalysing the translocation of protons > 7.1.1  Linked to oxidoreductase reactions > 7.1.1.2  NADH:ubiquinone reductase (H+-translocating)

Genes in model organisms
- Escherichia coli K-12 MG1655: nuoK
- Mycobacterium tuberculosis H37Rv: nuoK
- Pseudomonas aeruginosa PAO1: nuoK

Cross-references
- COG: COG0713
- GO: 0008137
- TC: 3.D.1

References
- Bongaerts J et al. Transcriptional regulation of the proton translocating NADH dehydrogenase genes (nuoA-N) of Escherichia coli by electron acceptors, electron donors and gene regulators. Mol Microbiol 16:521-34 (1995) PMID:7565112
- Weidner U et al. The gene locus of the proton-translocating NADH: ubiquinone oxidoreductase in Escherichia coli. Organization of the 14 genes and relationship between the derived proteins and subunits of mitochondrial complex I. J Mol Biol 233:109-22 (1993) PMID:7690854
